Selenocysteinyl-tRNA(Sec) biosynthesis in Thermodesulfovibrio yellowstonii (strain ATCC 51303 / DSM 11347 / YP87)

Class: Aminoacyl-tRNA biosynthesis

Sub-pathway: L-seryl-tRNA(Sec) from L-serine and tRNA(Sec)
Step 1 of 1: Serine--tRNA ligase, gene serS (THEYE_A0018), UniProt B5YGU2, EC 6.1.1.11
  tRNA(Ser) + L-serine + ATP = L-seryl-tRNA(Ser) + AMP + diphosphate + H(+) [RHEA:12292]
  tRNA(Sec) + L-serine + ATP = L-seryl-tRNA(Sec) + AMP + diphosphate + H(+) [RHEA:42580]
  Location: Cytoplasm
  Function: Catalyzes the attachment of serine to tRNA(Ser). Is also able to aminoacylate tRNA(Sec) with serine, to form the misacylated tRNA L-seryl-tRNA(Sec), which will be further converted into selenocysteinyl-tRNA(Sec).
  Evidence for the pathway: by sequence model
